# D-Arginine and D-Ornithine Metabolism (SMP0000036, PW000019)

Organism: Homo sapiens
Category: Metabolite Pathway / Metabolic

## Reactions and transport
1. Oxygen + D-Ornithine + Water => 5-Amino-2-oxopentanoic acid + Ammonia + Hydrogen peroxide; catalyst: D-amino-acid oxidase (DAO); EC 1.4.3.3; in Peroxisome
2. 5-Amino-2-oxopentanoic acid + Urea <=> Water + 2-Oxoarginine; spontaneous; in Peroxisome
3. 5-Amino-2-oxopentanoic acid <=> 1-Pyrroline-2-carboxylic acid + Water; spontaneous; in Peroxisome
4. Oxygen + Water + D-Arginine => Ammonia + Hydrogen peroxide + 2-Oxoarginine; catalyst: D-amino-acid oxidase (DAO); EC 1.4.3.3; in Peroxisome

## Linked pathways
Intestinal Microflora via D-Ornithine, D-Arginine

## Proteins
D-amino-acid oxidase (DAO, P14920)

## Metabolites
1-Pyrroline-2-carboxylic acid; 2-Oxoarginine; 5-Amino-2-oxopentanoic acid; Ammonia; D-Arginine; D-Ornithine; Hydrogen peroxide; Oxygen; Urea; Water

## Description
D-Amino acids have been show to be present in high concentrations in humans and play a role in biological functions. D-Amino may have negative effects as they can be found in some bacteria or form spontaneously in certain reactions. D-Amino acid oxidase (DAAO) is one of the main enzymes that metabolize D-Amino acids via deamination. DAAO is highly specific towards D-amino acids and favours free neutral D-amino acids or those with hydrophobic, polar or aromatic groups. Acidic amino acids are not catalyze by DAOO.

## References
PMID 28681245, PMID 18455394, PMID 2901986, PMID 14702039